IQGAPs choreograph cellular signaling from the membrane to the nucleus
IQGAPs choreograph cellular signaling from the membrane to the nucleus. Jessica M. Smith, et al. Trends Cell Biol. ;25(3):171-184. PMC4344846

A, B Canonical Wnt pathway; C, D Noncanonical Wnt pathway. (A) In the resting state, nuclear translocation and activation of β-catenin is inhibited by the APC destruction complex, which sequesters β-catenin in the cytoplasm and leads to its ubiquitination and degradation by the proteasome. The Fzd receptor is also targeted for degradation by ZNRF3 ubiquitin ligase []. (B) (i) IQGAP1 regulates β-catenin in canonical Wnt signaling. Wnt binds to the Fzd-LRP5/6 receptor complex, recruits Dvl, inactivates the APC destruction complex, and β-catenin is stabilized and translocates to the nucleus []. (ii) Although not required for canonical Wnt signaling, RSPO augments this pathway []. Wnt/RSPO co-stimulation activates LGR4 and clears ZNRF3 from the cytoplasm, which increases the amount of active Fzd in the Wnt-Fzd/RSPO-LGR4/IQGAP1 “supercomplex” []. This enhances β-catenin/IQGAP1/Dvl complex formation and facilitates the nuclear import of β-catenin in an importin-β5/Ran dependent manner [, ]. Ran-GTP hydrolysis releases β-catenin, which interacts with TCF/LEF transcription factors. (C) The noncanonical planar cell polarity pathway regulates oriented cell movement for polarization. Wnt/RSPO increases the association of IQGAP1 with the actin polymerization proteins mDia1 and N-WASP and activates the small GTPases Rho, Rac1, and Cdc42 to promote cell polarity []. This may occur through association of IQGAP1 with Dvl, a reported activator of Rho GTPases. Abbreviations: APC, adenomatous polyposis coli; β-cat, β-catenin; CK1, casein kinase 1; Dvl, Dishevelled; DYRK, dual-specificity tyrosine-regulated kinase; FAK, focal adhesion kinase; Fzd, Frizzled; GSK3β, glycogen synthase kinaseβ; LRP5/6, Frizzled-low density lipoprotein receptor-related proteins; mDia1, Diaphanous-related formin-1; N-WASP, Wiskott–Aldrich Syndrome protein; PCP, planar cell polarity; P, phosphorylation.

Possible Homo sapiens genes, matched automatically to the figure's text: WNT16, WNT7B, DVL2, FZD3, WNT5A, RAN, WNT7A, FZD8, WNT8A, WNT6, LGR4, DVL3, FZD10, WNT8B, FZD5, WNT9B, WNT10A, WNT4, FZD6, FZD7, WNT3, ZNRF3, AXIN2, TUBB4A, LRP5, WNT11, FZD2, MAP2K2, WNT9A, WNT3A, WNT5B, WNT1, WNT2, DVL1, APC, FZD9, GSK3B, WNT2B, WNT10B, LRP6, MAP2K1, IQGAP1, FZD1, FZD4, AXIN1
